Dexamethasone (part 1 of 41)
Homo sapiens, Comparative Toxicogenomics Database, MeSH D003907

Dexamethasone results in increased expression of mRNA:
- A2M, ABAT, ABCA6, ABCD2, ABHD14A, ABHD5, ACACB, ACAT2, ACO1, ACOT1, ACSF2, ACSL1, ACSL5, ACSS2, ACTG1P20, ACVR1C, ACVRL1, ADAMTS1, ADAMTS9, ADD3, ADH1A, ADH1B, ADH1C, ADIRF, ADRA2C, AFAP1L1, AGPAT2, AIFM2, AKR1C1, AKR1C3, ALDH1A3, ALDH1L1, ALDH4A1, AMPH, ANGPTL1, ANXA4, ANXA6, AOC3, AOX1, APCDD1, APOE, AQP7P1, ARHGAP20, ARHGAP6, ASPA, ASS1, ATP1B3, ATP2B4, ATP5F1A, BDH1, BOLA3, C19orf12, C1GALT1C1, C1orf21, C2CD2, CA2, CAT, CAV1, CAV2, CAVIN1, CCDC107, CCDC69, CCDC85A, CD302, CD36, CDC42EP2, CDKN2C, CDO1, CELF2, CEND1, CES1, CFLAR, CHCHD10, CHCHD7, CHRDL1, CIDECP1, CILP, CLDN11, CLEC3B, CLMN, CNKSR3, CNR1, COBLL1, COL4A1, COX7A1, CPNE7, CS, CSAD, CTSK, CUL4B, CUTC, CYB5A, CYTH3, DAAM2, DBI, DCLK1, DCN, DCUN1D3, DCXR, DDAH1, DEPP1, DEPTOR, DERA, DGAT1, DGAT2, DHCR24, DHRS4L2, DLAT, DMKN, DOCK11, DPM3, EEPD1, EGFLAM, ELOVL5, ELOVL6, EMILIN2, EMP1, EPS8, ERRFI1, EVA1C, FABP3, FABP5, FADS1, FAIM, FAM241A, FAM43A, FASN, FBN2, FERMT2, FGD4, FOS, FOSB, FOXO1, FRAS1, FRZB, FYCO1, FZD4, G0S2, GASK1B, GBE1, GCNT1, GEMIN6, GFRA1, GLUL, GPAM, GPBAR1, GPC3, GPD1, GPD1L, GRK5 (PMID 25047013)
- GSN, GTPBP8, GYG2, H2AC14, H2AJ, HACD1, HACD2, HADH, HIGD1A, HIVEP3, HLA-DMA, HPR, HSPA2, HSPB7, IDI1, IFI6, IGFBP2, IGFBP5, IGFLR1, IL17RC, IL17RE, INHBB, INMT, IRAG1, ISM1, ISOC1, ITGA7, JADE1, KANK1, KCNB1, KLB, KLHL20, LARP1B, LBR, LDHB, LDLR, LGALS12, LIMS2, LIPA, LIPE, LMO3, LMOD1, LPCAT3, LPL, LRRN4CL, MAP3K8, MAST4, MBP, MDH1, ME3, MEST, MGLL, MGST1, MGST3, MKNK2, MLXIPL, MMP7, MPC1, MRAP, MRGPRF, MT1A, MT1B, MT1H, MT1M, MT1X, MT3, MTMR10, MTURN, MVK, MX2, MYCBP2, MYLK, NAA50, NABP1, NANOS1, NAV3, NDRG2, NEFL, NEXN, NID1, NIT2, NNAT, NOVA1, NPR1, NR4A3, NRCAM, NSDHL, OASL, OGFRL1, OSR2, PALLD, PCK1, PCYT2, PDE8B, PDHA1, PDK4, PDLIM1, PDP2, PGRMC2, PHOSPHO2, PIK3C2B, PIK3R1, PLA2G2A, PLAAT3, PLCXD1, PLEKHG3, PLEKHO2, PLIN1, PLIN2, PLXNA4, PMP22, PNPLA2, POLR2L, POP5, PPA1, PPM1B, PPP1R1A, PRDX6, PRKAG2, PRKAR2B, PROCR, PRRT3, PRUNE2, PRXL2A, PRXL2C, PTGER3, PTGS1, PTPRG, PYGL, RAB2A, RAI2, RAMP1, RASD1, RASL11A, RASSF4, RDH5, REEP6, RETREG1, RETSAT, REV3L, RGCC, RHOQ, RIMS1, RIPOR3, RNF141, ROCK2, ROMO1, ROR1, RRAS2, S100A4 (PMID 25047013)
- S1PR3, SAA1, SAMHD1, SBSN, SCARA5, SELENBP1, SELENOP, SEMA3G, SH3D19, SHC3, SIGLEC16, SIK2, SLC17A5, SLC19A2, SLC25A1, SLC25A19, SLC25A32, SLC27A3, SLC2A6, SLC40A1, SLC66A1LP, SLC9A9, SMIM12, SMOC2, SNTB2, SORBS1, SORT1, SPOCD1, SPTBN1, SQLE, SQOR, SREBF1, SRPX, SRPX2, SSH2, STK17B, STOM, SUCLG2, SUSD1, SUSD2, SVEP1, SYNE3, SYNPO2, SYPL2, TCEAL4, TFPI, TGFBR3, TIMM8B, TIMP4, TIPARP, TJP2, TMBIM1, TMEM170B, TMEM64, TMSB4X, TMTC1, TNFAIP8, TNS2, TOB2, TOM1L2, TRABD2A, TRARG1, TSPAN14, TST, TTC39C, TUBB2A, TWIST1, TXNRD1, UBE3B, UGP2, UNG, USP53, VEGFD, VGLL3, VIT, VSIR, WASF3, XG, ZBED3, ZBTB16, ZEB1, ZFP36, ZFP36L2, ZNF438 (PMID 25047013)
- AP1G2, BCL2L11, BIRC3, BTG1, BTG2, CCR4, CD53, CD69, CRYBG1, FHL1, GRAP2, GSDME, IL7R, INPP1, JAM3, MAP1A, NBEAL2, NFIL3, NR3C1, PALM2AKAP2, PLXND1, PTK2B, PTPRM, RCAN1, RHOBTB3, RIPOR2, SLA, SLC18A2, SRGN, TMT1A, TUBA4A, TXNIP, WFS1 (PMID 12782123)
- ADIPOQ, ADM, AGT, AQP7, AZGP1, CCL2, CFD, CIDEA, CIDEC, FABP4, FLT1, GPX3, HIF1A, HMOX1, HP, HSD11B1, LPIN1, NAMPT, NFKB1, NOS3, NQO1, RBP4, RELA, SIRT1, SOD2, SPP1, THBS1, TLR4, TRIB3, UCP1, UCP2 (PMID 19853017)
- CSF3, DUSP1, EEF1A2, ERBB4, IL15, MCL1, MT1E, MT1G, MT1L, MYB, NELFA, PLAG1, PRKX, RREB1, SCEL, SDCBP, SFRP1, TGFB3 (PMID 16144937)
- HDAC4, KAT2B, NCOA1, NCOA2, NFKB2, NR1H3, NR1I2, NR2C2, NR2F1, NR3C2, NR6A1, PPARD, PPARGC1A, RARA, RORA, RXRA, TAT (PMID 19022236)
- DCX, EN1, EOMES, GATA4, MYH7, NES, NR4A2, PAX6, SIX3, SLC17A6, SOX1, SOX10 (PMID 34742744)
- CCNA2, CCNB1, CDK1, CDK2, GTSE1, H3C12, H3C13, ITPR1, RHOJ, SRGAP3, TOP2A (PMID 23137833)
- CA12, GMPR, LEFTY1, MSMB, NPPC, PNMT, PRR16, TDRD9 (PMID 25136773)
- ETS2, FKBP5, HLA-DPB1, HLA-DQA1, HLA-DRA, NFKBIA, SOCS1, TGFBR2 (PMID 12732289)
- HSD11B2, MAOA, OLFM4, PER1, SGK1 (PMID 15679045)
- ALPL, COL10A1, IHH (PMID 27608943)
- CDKN1A, CDKN1C, PRL (PMID 22064387)
- DGCR8, DICER1, MIR148A (PMID 32234517)
- ABCB11, ABCC2 (PMID 20888898)
- ADRA1B, ADRA1D (PMID 10229127)
- BAK1, CDKN1B (PMID 19428934)
- CRYAB, HSP90AA1 (PMID 19064852)
- CYP19A1, TFF1 (PMID 15525692)
- CYP2A6, HNF4A (PMID 17978169)
- CYP2B6, CYP2C9 (PMID 15802389)
- FAS, PCK2 (PMID 32998617)
- G6PC2, SLC37A4 (PMID 27300767)
- S100A8, S100A9 (PMID 1733233)
- SCNN1B, SCNN1G (PMID 10942727)
- ABCB1 (PMID 12387747)
- ABCC3 (PMID 15979871)
- ACAN (PMID 21351055)
- ADRB2 (PMID 9032216)
- AQP3 (PMID 9374739)
- CEBPA (PMID 24418828)
- CHID1 (PMID 16357325)
- CXCR4 (PMID 11872090)
- CYP27A1 (PMID 18817892)
- CYP2C8 (PMID 15933212)
- CYP3A4 (PMID 10219967)
- CYP3A5 (PMID 10696073)
- CYP3A7 (PMID 19118567)
- CYP4Z1 (PMID 15797250)
- DKK1 (PMID 22048647)
- EREG (PMID 16144938)
- ESR2 (PMID 32976960)
- F3 (PMID 23696885)
- FGF21 (PMID 28088388)
- FPR1 (PMID 19037090)
- GSR (PMID 22291955)
- GSTA1 (PMID 28483492)
- HDAC5 (PMID 35246761)
- IL1R2 (PMID 31515601)
- IL6R (PMID 1872801)
- LEP (PMID 10946865)
- LTC4S (PMID 12891383)
- MAP2K3 (PMID 15817653)
- MAT2A (PMID 22193356)
- MGMT (PMID 15481722)
- MIR17 (PMID 34537908)
- MT2A (PMID 23994556)
- MYC (PMID 11426834)
- NR1I3 (PMID 16608920)
- PON1 (PMID 26434531)
- PPARG (PMID 16569937)
- SERPINE1 (PMID 21524281)
- SFTPB (PMID 16857225)
- SFTPC (PMID 2539393)
- SLC10A1 (PMID 20832446)
- SLC22A1 (PMID 24399729)
- SLC51B (PMID 19562681)
- SOX9 (PMID 17690025)
- TACC2 (PMID 16144939)
- TDO2 (PMID 25110054)
- TMPRSS2 (PMID 32808185)
- TSC22D3 (PMID 17081986)
- UGT1A1 (PMID 15557560)
- VDR (PMID 20006981)

Dexamethasone results in decreased expression of mRNA:
- ADAMTS6, AGPAT4, AGRN, AKAP11, ANTXR1, APCDD1L, ARHGAP22, ASB1, ASNS, ATF5, AZIN2, B4GALT1, BAG6, BBC3, BCL3, BDKRB1, BDNF, BGN, BMF, BNC2, BNIP3, CARHSP1, CASC15, CDH2, CEMIP, CH25H, CHAC1, CHST6, CHSY1, CLGN, CLSTN3, CLU, CNIH3, COL12A1, COL13A1, COL14A1, COL15A1, COL1A2, COL3A1, COL5A1, COL5A2, COL6A2, COL6A3, COL7A1, COXFA4L2, CRYBB2P1, CSGALNACT2, CTSD, CUL9, CXCL2, CXCL3, CXCL6, CYP19A1, DACT1, DACT3, DDIT3, DDIT4, DLX5, DPYSL3, DPYSL4, EFEMP1, EGR2, ELFN1, ENG, ENOX1, EPB41L4A-AS1, ERICH2, EVA1A, FAM20A, FAM225A, FAM225B, FAM87B, FBXO42, FER1L4, FHL2, FNDC1, FOXP1, FOXQ1, FZD2, GABRE, GALNT12, GANAB, GDF10, GDF15, GEM, GLI2, GOLGA2P10, GPC2, GPC6, GPR68, GPRC5C, GREM2, GXYLT2, H4C5, HIF1A, HIVEP2, HLA-A, HLA-C, HMCN1, ID1, ID3, IER3, IER5L, IFT43, IGF1R, IGFBP3, IL11, IL20RB, IL21R, IL4R, INHBA, ITGA11, JAM2, KCND2, KCNG1, KIF26B, KLHDC7B, KLHL17, LAMB2, LARP6, LDLRAD4, LIF, LINC00473, LINC01002, LOXL2, LOXL3, LRP1, LRRC32, LSP1, LTBP2, LUM, LXN, MAGED1, MARCKS, MDFI, MDK, MEGF6, METRNL, MFAP2, MIR100HG, MIR503HG, MMP1, MMP3, MMP9, MRC2, MXI1, MYL6B, N4BP2L2, NAB2, NAMPT (PMID 25047013)
- NAV1, NIBAN1, NLGN2, NREP, NTM, NUCB2, NXPH4, OARD1, OSBPL10, P3H2, P4HA2, PAFAH1B3, PAMR1, PAPPA, PDGFRL, PDLIM7, PDXDC2P-NPIPB14P, PFKFB4, PGF, PGM5P2, PHGDH, PLAT, PLAU, PLD3, PLK2, PLK3, PLOD2, PLPP4, PLPP5, PLXDC2, PMEPA1, POSTN, PPARD, PPFIBP1, PPP1R3C, PRICKLE1, PRRX2, PTGFR, PTP4A1, PTPRU, PWWP3A, PXK, PYCR1, RAI14, RARRES1, RARRES2, RBCK1, RFLNB, RFX8, RHBDF1, RNA18SN4, RNF112, RNF122, RNF187, RUNX2, SAE1, SAMD11, SCARA3, SEL1L3, SERPINE2, SETBP1, SFRP2, SHMT2, SIPA1L2, SLC1A3, SLC22A15, SLC31A2, SLC38A5, SLC3A2, SLC5A3, SLC6A9, SLC7A5, SLIT2, SLIT3, SMAD7, SMCR6, SMO, SMOX, SNAI1, SNHG32, SNORD3B-1, SPAG7, SST, SULF1, SYNE1, SYNJ2, TENM2, TFPI2, TGFBI, THBD, THBS2, THBS3, TMEM132A, TMEM204, TMEM233, TMEM44, TNFAIP6, TNFRSF10D, TNFRSF12A, TPM1, TPST1, TRIB3, TRO, TRPS1, TSHZ2, TSPAN11, UCHL1, UGGT2, ULK1, UNC5B, VASH2, VAT1, VCAN, VEGFA, WARS1, ZDHHC14, ZMAT4, ZNF503, ZNF521 (PMID 25047013)
- CCDC86, CELSR3, ENDOD1, FAM216A, HES1, HMGCS1, ITGA4, LTB, MYC, NOC2L, NOP16, PPAT, PPP3CB, PRMT3, RAD17, RAG1, TLE4, TSR1, TYRO3 (PMID 12782123)
- APLN, ATP6AP2, IL10, IL1B, IL6, NGF, PRDM16, PTGS2 (PMID 19853017)
- CSF2, IFNG, IL3, IL4, IL5 (PMID 10596698)
- ELF5, FRMD4A, NEUROG1, TMEM191B, ZNF775 (PMID 25136773)
- ACAN, COL2A1, SOX9 (PMID 27608943)
- PLAUR, TCN2, TLR3 (PMID 12732289)
- AR, IGF1 (PMID 19681914)
- CCND1, ID2 (PMID 22048647)
- CDKN1B, FOXL2 (PMID 34537908)
- CITED1, MESP1 (PMID 34742744)
- EDN1, NOS2 (PMID 12206003)
- ICAM1, VCAM1 (PMID 11735124)
- IL33, IRS1 (PMID 32976960)
- MMP2, VIM (PMID 32619553)
- NR5A1, STAR (PMID 35246761)
- OAS1, PSMB9 (PMID 31209803)
- TGFB1, TGFB2 (PMID 16997883)
- ACE2 (PMID 32808185)
- AHR (PMID 17552871)
- CCND2 (PMID 19428934)
- CDK2 (PMID 12800980)
- CHI3L1 (PMID 16357325)
- CXCL8 (PMID 1592440)
- CYP2S1 (PMID 22155357)
- ESR1 (PMID 16691199)
- HAS2 (PMID 19609316)
- HGF (PMID 1459995)
- HLA-DMB (PMID 16144940)
- HLA-DRB1 (PMID 31515601)
- IL12RB2 (PMID 9743329)
- IL2RA (PMID 8206753)
- LDLR (PMID 32234517)
- NR1D1 (PMID 17075855)
- NR3C1 (PMID 10463946)
- PCNA (PMID 33359579)
- PTHLH (PMID 16278781)
- SFTPA1 (PMID 16857225)
- TNF (PMID 11367517)
- TNFRSF11B (PMID 11855844)

Dexamethasone results in increased expression of protein:
- CSF1R, FKBP5, HSD11B2, MAOA, OLFM4, PER1, SGK1 (PMID 15679045)
- ATG14, FOXO1, NR3C1 (PMID 33359579)
- CD14, CD36, CD68 (PMID 10614771)
- CES1, CES2, CYP3A4 (PMID 10640517)
- ADRA1B, ADRA1D (PMID 10229127)
- BAK1, CDKN1B (PMID 19428934)
- CASP3, FAS (PMID 14633444)
- ETS2, HLA-DQA1 (PMID 12732289)
- G6PC1, PCK1 (PMID 26616219)
- HNF4A, SLC22A1 (PMID 24399729)
- SCNN1B, SCNN1G (PMID 10942727)
- ABCC3 (PMID 15979871)
- ANXA1 (PMID 10807665)
- AQP3 (PMID 9374739)
- BCL2 (PMID 11319611)
- BIRC3 (PMID 16144937)
- CAV1 (PMID 23426970)
- CLDN1 (PMID 32619553)
- COL10A1 (PMID 27608943)
- CXCR4 (PMID 11872090)
- CYP2A6 (PMID 17978169)
- CYP2B6 (PMID 15548381)
- F2R (PMID 11733402)
- F3 (PMID 23696885)
- FABP4 (PMID 24418828)
- FGF21 (PMID 28088388)
- G6PC2 (PMID 27300767)
- GFAP (PMID 22048647)
- GSTA1 (PMID 28483492)
- HDAC5 (PMID 35246761)
- LPL (PMID 27003841)
- MUC1 (PMID 9949172)
- MYOC (PMID 19064852)
- NFKBIA (PMID 19891978)
- NR1I2 (PMID 18332045)
- PIK3R1 (PMID 15576458)
- PON1 (PMID 26434531)
- PPARG (PMID 16569937)
- SERPINA6 (PMID 37467946)
- SLC9A3 (PMID 16564041)
- TDO2 (PMID 25110054)
- TSC22D3 (PMID 23183181)
- UGT1A1 (PMID 15557560)

Dexamethasone results in decreased expression of protein:
- ALB, CXCL8, SERPINA1 (PMID 10380089)
- IFNG, IL5, TNF (PMID 10883730)
- MMP2, SNAI1, VIM (PMID 32619553)
- AHR, CYP1A2 (PMID 19022236)
- CDKN1B, FOXL2 (PMID 34537908)
- CYP1A1, NR3C1 (PMID 17552871)
- FOXA2, PAX6 (PMID 34742744)
- G6PC1, TAT (PMID 37467946)
- ICAM1, VCAM1 (PMID 11735124)
- IL2RA, IL2RB (PMID 8206753)
- MKI67, NES (PMID 22048647)
- NR5A1, STAR (PMID 35246761)
- B2M (PMID 3047540)
- BCL2L1 (PMID 15804364)
- BDNF (PMID 15215491)
- CCND1 (PMID 18097517)
- CCND2 (PMID 19428934)
- CCR3 (PMID 15931867)
- CD4 (PMID 11408767)
- CDK2 (PMID 12800980)
- COL2A1 (PMID 27608943)
- CYP2S1 (PMID 22155357)
- FASLG (PMID 9528991)
- HGF (PMID 1459995)
- IL12RB1 (PMID 9743329)
- IL2 (PMID 9580644)
- IL4 (PMID 18357729)
- IL6 (PMID 8726410)
- LDLR (PMID 32234517)
- NOS3 (PMID 23426970)
- PLAU (PMID 10467400)
- POMC (PMID 174842)
- PTGS2 (PMID 15680906)
- SDC1 (PMID 9531328)
- SQSTM1 (PMID 33359579)
- TNFRSF11B (PMID 11855844)
- TP53 (PMID 19037090)
- XIAP (PMID 16144937)

Dexamethasone affects the expression of mRNA:
- CASQ2, EYA4, F2, FLT3, KCNE2, KCNJ5, MPO, MYH6, PAX3, PAX5, PHOX2B, PTPRC, SERPINA1, TBX6 (PMID 34742744)
- IRS1, MAPK8, PIK3CA, SLC2A4 (PMID 31181236)
- BMAL1, CLOCK, PER2 (PMID 23251369)
- HLA-DQB1, LYN, PRKCA (PMID 12732289)
- IL2RB (PMID 8206753)
- NR3C1 (PMID 19463884)
- SLC51A (PMID 19562681)

Dexamethasone results in increased activity of protein:
- CYP2A6, CYP3A4 (PMID 10923861)
- ABCC3 (PMID 15979871)
- ADRB2 (PMID 9032216)
- CASP3 (PMID 15574755)
- CASP8 (PMID 15576458)
- CASP9 (PMID 11734450)
- CSF2 (PMID 11730731)
- CYP19A1 (PMID 15862960)
- CYP2B6 (PMID 39909212)
- CYP2C9 (PMID 19202563)
- HNF4A (PMID 17978169)
- HSF1 (PMID 34170685)
- MAPK14 (PMID 11012613)
- NR1I2 (PMID 12065438)
- NR3C1 (PMID 11861974)
- NR3C2 (PMID 15362971)
- REN (PMID 174842)
- STAT5B (PMID 14632786)
- TP53 (PMID 22010212)

Dexamethasone results in decreased activity of protein:
- CYP1A1, CYP1A2 (PMID 19022236)
- MAPK1, MAPK3 (PMID 18097517)
- PLAT, TNF (PMID 1656149)
- ABCB1 (PMID 12387747)
- CASP3 (PMID 11319611)
- CDK2 (PMID 12800980)
- DIO3 (PMID 16935842)
- HTR3A (PMID 15329590)
- PLAU (PMID 10455257)
- RELA (PMID 10467400)

Dexamethasone results in decreased secretion of protein:
- IL2, IL4, IL6, TNF (PMID 16321374)
- FASLG, IFNG (PMID 11692113)
- CXCL8 (PMID 17235257)
- IL5 (PMID 12871219)
- MMP1 (PMID 15698539)
- POMC (PMID 9253312)
- VEGFA (PMID 15690317)

Dexamethasone affects the localization of protein:
- NFKB1, RELA (PMID 11367517)
- AHR (PMID 35405071)
- DIABLO (PMID 12855565)
- GSR (PMID 34197882)
- HNRNPU (PMID 9353307)
- NR3C1 (PMID 34273429)

Dexamethasone results in increased phosphorylation of protein:
- CREB1, MAPK1, MAPK3 (PMID 16239108)
- ANXA1 (PMID 10807665)
- BCL2L11 (PMID 20067466)
- NR3C1 (PMID 15817653)
- RB1 (PMID 16510457)

Dexamethasone results in increased secretion of protein:
- MMP2, MMP3 (PMID 32294208)
- INS (PMID 8436259)
- LEP (PMID 10946865)
- SERPINE1 (PMID 21524281)

Dexamethasone binds to protein:
- AHR (PMID 10478797)
- NR1I2 (PMID 27071811)
- NR3C1 (PMID 11956172)

Dexamethasone results in increased cleavage of protein:
- CASP9 (PMID 16445836)
- PARP1 (PMID 25447644)
- SPTAN1 (PMID 15576458)

Dexamethasone results in decreased expression of protein modified form:
- MAPK1, MAPK3 (PMID 18097517)
- CDK2 (PMID 19428934)

Dexamethasone results in decreased phosphorylation of protein:
- AKT1 (PMID 15576458)
- RPS6KB1 (PMID 15070696)

Dexamethasone affects the activity of protein:
- AR (PMID 15084347)
- STAT5A (PMID 14632786)

Dexamethasone results in increased expression of:
- BCL2, CFLAR (PMID 21244764)

Dexamethasone results in increased stability of mRNA:
- BCL2L1 (PMID 9326359)
- SFTPB (PMID 21398497)

Dexamethasone results in decreased susceptibility to protein:
- CXCL8 (PMID 7522859)
- INS (PMID 8436259)

Dexamethasone affects the expression of protein:
- IRS1, SLC2A4 (PMID 31181236)

Dexamethasone results in increased degradation of protein:
- AHR (PMID 24091107)

Dexamethasone results in increased localization of protein modified form:
- ANXA1 (PMID 10807665)

Dexamethasone binds to protein mutant form:
- AR (PMID 11956172)

Dexamethasone results in increased expression of mRNA alternative form:
- BCL2L1 (PMID 17070682)

Dexamethasone results in increased expression of protein alternative form:
- BCL2L1 (PMID 11319611)

Dexamethasone affects the expression of:
- BIRC5 (PMID 21244764)

Dexamethasone results in increased acetylation of protein:
- H4C16 (PMID 15382119)

Dexamethasone results in decreased activity of protein alternative form:
- NR1I3 (PMID 23899473)

Dexamethasone results in decreased expression of:
- NR3C1 (PMID 19356061)

Dexamethasone results in increased localization of protein:
- NR3C1 (PMID 18188457)

Dexamethasone results in increased N-linked glycosylation of protein:
- SERPINA1 (PMID 8392465)

Interactions in context:
- [INS protein co-treated with Dexamethasone co-treated with 1-Methyl-3-isobutylxanthine co-treated with Indomethacin co-treated with bisphenol A] results in decreased expression of A2M mRNA (PMID 28628672)
- [INS protein co-treated with Dexamethasone co-treated with 1-Methyl-3-isobutylxanthine co-treated with Indomethacin co-treated with bisphenol S] results in decreased expression of A2M mRNA (PMID 28628672)
- [INS protein co-treated with Dexamethasone co-treated with 1-Methyl-3-isobutylxanthine co-treated with Indomethacin co-treated with bisphenol F] results in increased expression of AAMDC mRNA (PMID 28628672)
- [INS protein co-treated with Dexamethasone co-treated with 1-Methyl-3-isobutylxanthine co-treated with Indomethacin co-treated with bisphenol S] results in increased expression of AAMDC mRNA (PMID 28628672)
- [INS protein co-treated with Dexamethasone co-treated with 1-Methyl-3-isobutylxanthine co-treated with Indomethacin co-treated with bisphenol A] results in increased expression of AAMP mRNA (PMID 28628672)
- [Ascorbic Acid co-treated with beta-glycerophosphoric acid co-treated with Dexamethasone co-treated with INS protein] results in increased expression of ABCA1 mRNA (PMID 25932594)
- [Bexarotene co-treated with [Ascorbic Acid co-treated with beta-glycerophosphoric acid co-treated with Dexamethasone co-treated with INS protein]] results in increased expression of ABCA1 protein (PMID 25932594)
- [diazepinylbenzoic acid co-treated with [Ascorbic Acid co-treated with beta-glycerophosphoric acid co-treated with Dexamethasone co-treated with INS protein]] results in decreased expression of ABCA1 mRNA (PMID 25932594)
- diazepinylbenzoic acid inhibits the reaction [[LG 100268 co-treated with [Ascorbic Acid co-treated with beta-glycerophosphoric acid co-treated with Dexamethasone co-treated with INS protein]] results in increased expression of ABCA1 mRNA] (PMID 25932594)
- diazepinylbenzoic acid inhibits the reaction [[tributyltin co-treated with [Ascorbic Acid co-treated with beta-glycerophosphoric acid co-treated with Dexamethasone co-treated with INS protein]] results in increased expression of ABCA1 mRNA] (PMID 25932594)
- [LG 100268 co-treated with [Ascorbic Acid co-treated with beta-glycerophosphoric acid co-treated with Dexamethasone co-treated with INS protein]] results in increased expression of ABCA1 mRNA (PMID 25932594)
- [Rosiglitazone co-treated with [Ascorbic Acid co-treated with beta-glycerophosphoric acid co-treated with Dexamethasone co-treated with INS protein]] results in increased expression of ABCA1 protein (PMID 25932594)
- [T0901317 co-treated with [Ascorbic Acid co-treated with beta-glycerophosphoric acid co-treated with Dexamethasone co-treated with INS protein]] results in increased expression of ABCA1 mRNA (PMID 25932594)
- [tributyltin co-treated with [Ascorbic Acid co-treated with beta-glycerophosphoric acid co-treated with Dexamethasone co-treated with INS protein]] results in increased expression of ABCA1 mRNA (PMID 25932594)
- [tributyltin co-treated with [Ascorbic Acid co-treated with beta-glycerophosphoric acid co-treated with Dexamethasone co-treated with INS protein]] results in increased expression of ABCA1 protein (PMID 25932594)
- [INS protein co-treated with Dexamethasone co-treated with 1-Methyl-3-isobutylxanthine co-treated with Indomethacin co-treated with bisphenol A] results in decreased expression of ABCA11P mRNA (PMID 28628672)
- [INS protein co-treated with Dexamethasone co-treated with 1-Methyl-3-isobutylxanthine co-treated with Indomethacin co-treated with bisphenol F] results in decreased expression of ABCA11P mRNA (PMID 28628672)
- [INS protein co-treated with Dexamethasone co-treated with 1-Methyl-3-isobutylxanthine co-treated with Indomethacin co-treated with bisphenol S] results in decreased expression of ABCA11P mRNA (PMID 28628672)
- ABCB1 gene polymorphism affects the reaction [Dexamethasone results in decreased secretion of IFNG protein] (PMID 16321374)
- ABCB1 gene polymorphism affects the reaction [Dexamethasone results in decreased secretion of IL2 protein] (PMID 16321374)
- ABCB1 gene polymorphism affects the reaction [Dexamethasone results in decreased secretion of IL4 protein] (PMID 16321374)
- ABCB1 gene polymorphism affects the reaction [Dexamethasone results in decreased secretion of TNF protein] (PMID 16321374)
- ABCB1 gene polymorphism affects the susceptibility to Dexamethasone (PMID 16321374)
- ABCB1 protein results in increased secretion of Dexamethasone (PMID 22464980)
- Elacridar inhibits the reaction [ABCB1 protein results in increased secretion of Dexamethasone] (PMID 22464980)
- [Tacrolimus results in decreased activity of ABCB1 protein] which results in decreased export of Dexamethasone (PMID 20080907)
- valspodar inhibits the reaction [ABCB1 protein results in increased secretion of Dexamethasone] (PMID 22464980)
- [INS protein co-treated with Dexamethasone co-treated with 1-Methyl-3-isobutylxanthine co-treated with Indomethacin co-treated with bisphenol F] results in increased expression of ABCB9 mRNA (PMID 28628672)
- Dexamethasone promotes the reaction [ABCC3 protein affects the transport of calcein AM] (PMID 15979871)
- [INS protein co-treated with Dexamethasone co-treated with 1-Methyl-3-isobutylxanthine co-treated with Indomethacin co-treated with bisphenol A] results in decreased expression of ABCC3 mRNA (PMID 28628672)
- [INS protein co-treated with Dexamethasone co-treated with 1-Methyl-3-isobutylxanthine co-treated with Indomethacin co-treated with bisphenol F] results in decreased expression of ABCC3 mRNA (PMID 28628672)
- [INS protein co-treated with Dexamethasone co-treated with 1-Methyl-3-isobutylxanthine co-treated with Indomethacin co-treated with bisphenol S] results in decreased expression of ABCC3 mRNA (PMID 28628672)
- [INS protein co-treated with Dexamethasone co-treated with 1-Methyl-3-isobutylxanthine co-treated with Indomethacin co-treated with bisphenol S] results in decreased expression of ABCC5 mRNA (PMID 28628672)
- [INS protein co-treated with Dexamethasone co-treated with 1-Methyl-3-isobutylxanthine co-treated with Indomethacin] results in increased expression of ABCD2 mRNA (PMID 28628672)
- [INS protein co-treated with Dexamethasone co-treated with 1-Methyl-3-isobutylxanthine co-treated with Indomethacin co-treated with bisphenol F] results in decreased expression of ABCF1 mRNA (PMID 28628672)
- Dexamethasone inhibits the reaction [ABCG2 protein affects the transport of 2-amino-1-methyl-6-phenylimidazo(4,5-b)pyridine] (PMID 15365089)
- [INS protein co-treated with Dexamethasone co-treated with 1-Methyl-3-isobutylxanthine co-treated with Indomethacin co-treated with bisphenol A] results in decreased expression of ABHD11 mRNA (PMID 28628672)
- [INS protein co-treated with Dexamethasone co-treated with 1-Methyl-3-isobutylxanthine co-treated with Indomethacin co-treated with bisphenol S] results in increased expression of ABHD17C mRNA (PMID 28628672)
- [INS protein co-treated with Dexamethasone co-treated with 1-Methyl-3-isobutylxanthine co-treated with Indomethacin co-treated with bisphenol F] results in decreased expression of ABHD2 mRNA (PMID 28628672)
- [INS protein co-treated with Dexamethasone co-treated with 1-Methyl-3-isobutylxanthine co-treated with Indomethacin co-treated with bisphenol S] results in decreased expression of ABHD2 mRNA (PMID 28628672)
- [INS protein co-treated with Dexamethasone co-treated with 1-Methyl-3-isobutylxanthine co-treated with Indomethacin co-treated with bisphenol A] results in increased expression of ABHD5 mRNA (PMID 28628672)
- [INS protein co-treated with Dexamethasone co-treated with 1-Methyl-3-isobutylxanthine co-treated with Indomethacin co-treated with bisphenol S] results in increased expression of ABHD5 mRNA (PMID 28628672)
- [INS protein co-treated with Dexamethasone co-treated with 1-Methyl-3-isobutylxanthine co-treated with Indomethacin co-treated with bisphenol A] results in decreased expression of ABI2 mRNA (PMID 28628672)
- [INS protein co-treated with Dexamethasone co-treated with 1-Methyl-3-isobutylxanthine co-treated with Indomethacin co-treated with bisphenol F] results in increased expression of ABI3 mRNA (PMID 28628672)
- [INS protein co-treated with Dexamethasone co-treated with 1-Methyl-3-isobutylxanthine co-treated with Indomethacin] results in decreased expression of ABI3BP mRNA (PMID 28628672)
- [INS protein co-treated with Dexamethasone co-treated with 1-Methyl-3-isobutylxanthine co-treated with Indomethacin co-treated with bisphenol F] results in decreased expression of ABL2 mRNA (PMID 28628672)
- [INS protein co-treated with Dexamethasone co-treated with 1-Methyl-3-isobutylxanthine co-treated with Indomethacin co-treated with bisphenol A] results in decreased expression of ABLIM2 mRNA (PMID 28628672)
- [INS protein co-treated with Dexamethasone co-treated with 1-Methyl-3-isobutylxanthine co-treated with Indomethacin] results in increased expression of ABLIM2 mRNA (PMID 28628672)
- [INS protein co-treated with Dexamethasone co-treated with 1-Methyl-3-isobutylxanthine co-treated with Indomethacin co-treated with bisphenol A] results in decreased expression of ABRACL mRNA (PMID 28628672)
- Orlistat inhibits the reaction [[Rosiglitazone co-treated with TF protein co-treated with INS protein co-treated with Dexamethasone co-treated with 1-Methyl-3-isobutylxanthine co-treated with Hydrocortisone co-treated with Triiodothyronine] results in increased expression of ACACA mRNA] (PMID 33476690)
- [Rosiglitazone co-treated with TF protein co-treated with INS protein co-treated with Dexamethasone co-treated with 1-Methyl-3-isobutylxanthine co-treated with Hydrocortisone co-treated with Triiodothyronine] results in increased expression of ACACA mRNA (PMID 33476690)
- Rosmarinic Acid inhibits the reaction [[Rosiglitazone co-treated with TF protein co-treated with INS protein co-treated with Dexamethasone co-treated with 1-Methyl-3-isobutylxanthine co-treated with Hydrocortisone co-treated with Triiodothyronine] results in increased expression of ACACA mRNA] (PMID 33476690)
- [INS protein co-treated with Dexamethasone co-treated with 1-Methyl-3-isobutylxanthine co-treated with Indomethacin] results in increased expression of ACACB mRNA (PMID 28628672)
- [INS protein co-treated with Dexamethasone co-treated with 1-Methyl-3-isobutylxanthine co-treated with Indomethacin co-treated with bisphenol S] results in decreased expression of ACAD8 mRNA (PMID 28628672)
- [INS protein co-treated with Dexamethasone co-treated with 1-Methyl-3-isobutylxanthine co-treated with Indomethacin co-treated with bisphenol A] results in decreased expression of ACAD9 mRNA (PMID 28628672)
- [INS protein co-treated with Dexamethasone co-treated with 1-Methyl-3-isobutylxanthine co-treated with Indomethacin co-treated with bisphenol F] results in decreased expression of ACAD9 mRNA (PMID 28628672)
- Dexamethasone inhibits the reaction [BMP2 protein results in increased expression of ACAN mRNA] (PMID 17502159)
- IL1B protein inhibits the reaction [[TGFB3 protein co-treated with Ascorbic Acid co-treated with Dexamethasone] results in increased expression of ACAN mRNA] (PMID 26526931)
- [INS protein co-treated with Dexamethasone co-treated with 1-Methyl-3-isobutylxanthine co-treated with Indomethacin co-treated with bisphenol A] results in decreased expression of ACAN mRNA (PMID 28628672)
- [INS protein co-treated with Dexamethasone co-treated with 1-Methyl-3-isobutylxanthine co-treated with Indomethacin co-treated with bisphenol F] results in decreased expression of ACAN mRNA (PMID 28628672)
- [INS protein co-treated with Dexamethasone co-treated with 1-Methyl-3-isobutylxanthine co-treated with Indomethacin co-treated with bisphenol S] results in decreased expression of ACAN mRNA (PMID 28628672)
- Resveratrol inhibits the reaction [IL1B protein inhibits the reaction [[TGFB3 protein co-treated with Ascorbic Acid co-treated with Dexamethasone] results in increased expression of ACAN mRNA]] (PMID 26526931)
- [TGFB3 protein co-treated with Ascorbic Acid co-treated with Dexamethasone] results in increased expression of ACAN mRNA (PMID 26526931)
- [INS protein co-treated with Dexamethasone co-treated with 1-Methyl-3-isobutylxanthine co-treated with Indomethacin co-treated with bisphenol F] results in decreased expression of ACAT1 mRNA (PMID 28628672)
- [INS protein co-treated with Dexamethasone co-treated with 1-Methyl-3-isobutylxanthine co-treated with Indomethacin co-treated with bisphenol S] results in decreased expression of ACAT1 mRNA (PMID 28628672)
- [INS protein co-treated with Dexamethasone co-treated with 1-Methyl-3-isobutylxanthine co-treated with Indomethacin co-treated with bisphenol F] results in decreased expression of ACBD5 mRNA (PMID 28628672)
- [INS protein co-treated with Dexamethasone co-treated with 1-Methyl-3-isobutylxanthine co-treated with Indomethacin co-treated with bisphenol S] results in decreased expression of ACBD5 mRNA (PMID 28628672)
- [INS protein co-treated with Dexamethasone co-treated with 1-Methyl-3-isobutylxanthine co-treated with Indomethacin co-treated with bisphenol A] results in increased expression of ACBD7 mRNA (PMID 28628672)
- [INS protein co-treated with Dexamethasone co-treated with 1-Methyl-3-isobutylxanthine co-treated with Indomethacin co-treated with bisphenol F] results in increased expression of ACBD7 mRNA (PMID 28628672)
- [INS protein co-treated with Dexamethasone co-treated with 1-Methyl-3-isobutylxanthine co-treated with Indomethacin co-treated with bisphenol A] results in decreased expression of ACIN1 mRNA (PMID 28628672)
- [INS protein co-treated with Dexamethasone co-treated with 1-Methyl-3-isobutylxanthine co-treated with Indomethacin co-treated with bisphenol F] results in decreased expression of ACIN1 mRNA (PMID 28628672)
- [INS protein co-treated with Dexamethasone co-treated with 1-Methyl-3-isobutylxanthine co-treated with Indomethacin co-treated with bisphenol S] results in decreased expression of ACIN1 mRNA (PMID 28628672)
- [INS protein co-treated with Dexamethasone co-treated with 1-Methyl-3-isobutylxanthine co-treated with Indomethacin co-treated with bisphenol F] results in increased expression of ACOT11 mRNA (PMID 28628672)
- [INS protein co-treated with Dexamethasone co-treated with 1-Methyl-3-isobutylxanthine co-treated with Indomethacin co-treated with bisphenol A] results in decreased expression of ACOT7 mRNA (PMID 28628672)
- [INS protein co-treated with Dexamethasone co-treated with 1-Methyl-3-isobutylxanthine co-treated with Indomethacin co-treated with bisphenol F] results in decreased expression of ACOT7 mRNA (PMID 28628672)
